Organism: Homo sapiens

Regulation collected from pathway and interaction resources:
AURKB (Aurora kinase B) acts on [this gene product] [Kinexus; PMID 14722118]
CREB1 (Cyclic AMP-responsive element-binding protein 1) activates [this gene product] [SPIKE; PMID 20864035]
Signalling regulators without a cited paper, each acts on [this gene product]: HIPK3 [PhosphoPoint]
AR (Androgen receptor) regulates transcription of [this gene product] [HTRIdb; PMID 20610535]
E2F4 (Transcription factor E2F4) regulates transcription of [this gene product] [HTRIdb; PMID 17531812]
FOXP3 (Forkhead box protein P3) regulates transcription of [this gene product] [HTRIdb; PMID 20554955]

Intercellular roles and location: cell surface, intracellular, receptor, transmembrane, transporter

Target: SLC45A2
Identifier: Q9UMX9
Protein name: Membrane-associated transporter protein